8-methylmenaquinone biosynthesis (MetaCyc pathway; reactions matched in BKMS-react)

- menaquinone C8-methyltransferase (EC 2.1.1.350): 2 S-adenosyl-L-methionine + a menaquinone + reduced flavodoxin = S-adenosyl-L-homocysteine + L-methionine + 5'-deoxyadenosine + an 8-methylmenaquinone + oxidized flavodoxin
   note: natural substrates, generic
   ids: MetaCyc RXN-18515; BRENDA BR52531
Gene names in square brackets are Swiss-Prot proteins with that EC number.